Relations of Homo sapiens PGK1 in PathBank, through Pathway Commons
These relations were computed from reaction records, so a cited paper may support only one of the underlying steps.

PGK1 catalyses a step that follows the step catalysed by GLYCTK [PMID 18463139]; PHGDH.